Target: CUL1+RBX1+SKP1
Organism: Homo sapiens
Identifier: complex of P62877_P63208_Q13616

Regulation collected from pathway and interaction resources:
1. FBXL2 (F-box/LRR-repeat protein 2) activates CUL1+RBX1+SKP1 [SIGNOR; PMID 22024926, 22323446, 26037928]
2. FBXL5 (F-box/LRR-repeat protein 5) activates CUL1+RBX1+SKP1 [SIGNOR; PMID 19762596, 24157836, 25249620]
3. SKP2 (S-phase kinase-associated protein 2) activates CUL1+RBX1+SKP1 [SIGNOR; PMID 10790373, 11439327, 28948618]
4. FBXO2 (F-box only protein 2) activates CUL1+RBX1+SKP1 [SIGNOR; PMID 20854419, 23604317]
5. FBXO21 (F-box only protein 21) activates CUL1+RBX1+SKP1 [SIGNOR; PMID 26085330, 26299618]
6. FBXO3 (F-box only protein 3) activates CUL1+RBX1+SKP1 [SIGNOR; PMID 18809579, 25721664]
7. FBXO6 (F-box only protein 6) activates CUL1+RBX1+SKP1 [SIGNOR; PMID 19716789, 27855403]
8. FBXO8 (F-box only protein 8) activates CUL1+RBX1+SKP1 [SIGNOR; PMID 18094045, 31024008]
9. FBXW7 (F-box/WD repeat-containing protein 7) activates CUL1+RBX1+SKP1 [SIGNOR; PMID 17298674, 22388891]
10. BTRC (F-box/WD repeat-containing protein 1A) activates CUL1+RBX1+SKP1 [SIGNOR; PMID 10514424]
11. CUL1+RBX1+SKP1 complex inhibits CUL1+RBX1+SKP1 [SIGNOR; PMID 19762596]
12. FBH1 (F-box DNA helicase 1) activates CUL1+RBX1+SKP1 [SIGNOR; PMID 25585578]
13. FBXL12 (F-box/LRR-repeat protein 12) activates CUL1+RBX1+SKP1 [SIGNOR; PMID 26124079]
14. FBXL15 (F-box/LRR-repeat protein 15) activates CUL1+RBX1+SKP1 [SIGNOR; PMID 21572392]
15. FBXL18 (F-box/LRR-repeat protein 18) activates CUL1+RBX1+SKP1 [SIGNOR; PMID 25654763]
16. FBXL3 (F-box/LRR-repeat protein 3) activates CUL1+RBX1+SKP1 [SIGNOR; PMID 17463251]
17. FBXL7 (F-box/LRR-repeat protein 7) activates CUL1+RBX1+SKP1 [SIGNOR; PMID 25778398]
18. FBXO15 (F-box only protein 15) activates CUL1+RBX1+SKP1 [SIGNOR; PMID 24703837]
19. FBXO22 (F-box only protein 22) activates CUL1+RBX1+SKP1 [SIGNOR; PMID 28117675]
20. FBXO25 (F-box only protein 25) activates CUL1+RBX1+SKP1 [SIGNOR; PMID 23940030]
21. FBXO27 (F-box only protein 27) activates CUL1+RBX1+SKP1 [SIGNOR; PMID 28743755]
22. FBXO31 (F-box only protein 31) activates CUL1+RBX1+SKP1 [SIGNOR; PMID 29343641]
23. FBXO32 (F-box only protein 32) activates CUL1+RBX1+SKP1 [SIGNOR; PMID 19319192]
24. FBXO33 (F-box only protein 33) activates CUL1+RBX1+SKP1 [SIGNOR; PMID 18354498]
25. FBXO4 (F-box only protein 4) activates CUL1+RBX1+SKP1 [SIGNOR; PMID 29142209]
26. FBXO44 (F-box only protein 44) activates CUL1+RBX1+SKP1 [SIGNOR; PMID 23086937]
27. FBXO45 (F-box/SPRY domain-containing protein 1) activates CUL1+RBX1+SKP1 [SIGNOR; PMID 19581926]
28. FBXO7 (F-box only protein 7) activates CUL1+RBX1+SKP1 [SIGNOR; PMID 30026574]
29. FBXO9 (F-box only protein 9) inhibits CUL1+RBX1+SKP1 [SIGNOR; PMID 23263282]
30. FBXW10 (F-box/WD repeat-containing protein 10) activates CUL1+RBX1+SKP1 [SIGNOR; PMID 23431138]
31. FBXW11 (F-box/WD repeat-containing protein 11) activates CUL1+RBX1+SKP1 [SIGNOR; PMID 10321728]
32. FBXW12 (F-box/WD repeat-containing protein 12) activates CUL1+RBX1+SKP1 [SIGNOR; PMID 26171402]
33. FBXW2 (F-box/WD repeat-containing protein 2) activates CUL1+RBX1+SKP1 [SIGNOR; PMID 31548378]
34. FBXW8 (F-box/WD repeat-containing protein 8) activates CUL1+RBX1+SKP1 [SIGNOR; PMID 17205132]
35. KLHL20 (Kelch-like protein 20) activates CUL1+RBX1+SKP1 [SIGNOR; PMID 20389280]

Intercellular roles and location: intracellular